Epithelial cell signaling in Helicobacter pylori infection
KEGG reference pathway map05120
Class: Human Diseases > Infectious disease: bacterial

Two major virulence factors of H. pylori are the vacuolating cytotoxin (VacA) and the cag type-IV secretion system (T4SS) and its translocated effector protein, cytotoxin-associated antigen A (CagA). VacA binds to lipid rafts and glycosylphosphatidylinositol-anchored proteins (GPI-APs) of the target cell membrane. After insertion into the plasma membrane, VacA channels are endocytosed and eventually reach late endosomal compartments, increasing their permeability to anions with enhancement of the electrogenic vacuolar ATPase (v-ATPase) proton pump. In the presence of weak bases, osmotically active acidotropic ions will accumulate in the endosomes. This leads to water influx and vesicle swelling, an essential step in vacuole formation. In addition, it is reported that the VacA cleavage product binds to the tyrosine phosphatase receptor zeta (Ptprz) on epithelial cells and the induced signaling leads to the phosphorylation of the G protein-coupled receptor kinase-interactor 1 (Git1) and induces ulcerogenesis in mice. The other virulence factor cag T4SS mediates the translocation of the effector protein CagA, which is subsequently phosphorylated by a Src kinase. Phosphorylated CagA interacts with the protein tyrosine phosphatase SHP-2, thus stimulating its phosphatase activity. Activated SHP-2 is able to induce MAPK signalling through Ras/Raf-dependent and -independent mechanisms. Deregulation of this pathway by CagA may lead to abnormal proliferation and movement of gastric epithelial cells.

## Interactions and regulation
  Key: -> activation, -| inhibition, => induced expression, =| repressed expression, --- binding, -+- dissociation, ..> indirect effect, -/- lost interaction, ... state change.
  F11R group (F11R, JAM2, JAM3, JAM4) --- TJP1
  ADAM17 -> HBEGF
  HBEGF -> EGFR
  MET --- cagA
  cagA ..> EGFR
  cagA -> PTPN11; CSK
  cagA -| TJP1
  CSK -| SRC/LYN
  SRC/LYN -> cagA (phosphorylation)
  PLCG1/PLCG2 --- cagA
  cagA group (cagA, cag1, cag2, cag3, cag4, cag5, virB11, cag6, cag7, cag8, cag9, cag10, cag11, cag12, cag13, cag14, cag15, cag16, cag17, cag18, cag19, cag20, cag21, cag22, cag23, cag24, cag25) ..> RAC1; CDC42; P38; PAK1
  cagA group -> cagA
  PAK1 -> MAP3K14
  PAK1 ..> MAP2K4 (phosphorylation)
  MAP3K14 -> the complex of IKBKA + IKBKG + IKBKB (phosphorylation)
  MAP2K4 -> JNK (phosphorylation)
  JNK -> JUN
  JUN => IL8; CXCL1_2_3
  P38 => IL8; CXCL1_2_3
  IL8 -> CXCR1/CXCR2
  CXCR1/CXCR2 ..> ADAM10
  ADAM10 -> HBEGF
  IKBKA phosphorylates NFKBIA
  NFKBIA -+- NFKB1/RELA
  NFKB1/RELA => CCL5; CXCL1_2_3; IL8
  IKBKB phosphorylates NFKBIA
  ureI is linked to the complex of ureC + ureAB via Urea
  Ammonia is linked to the complex of ureC + ureAB (relation type not given)
  vacA -> PTPRZ
  PTPRZ ..> GIT1 (phosphorylation)
  NOD1 ..> NFKB1/RELA
  babA is linked to Lewis b antigen (relation type not given)
  vacA ..> ATPeV1H group (ATPeV1H, ATPeV1A, ATPeV0D, ATPeV1B, ATPeV1C, ATPeV1D, ATPeV1E, ATPeV1F, ATPeV1G, ATPeV0E, ATPeV0A, ATPeV0C, ATPeV0B, ATPeVS1)
  vacA is linked to Cl- (relation type not given)
  ATPeV1H group is linked to H+ (relation type not given)
  sabA -> Sialyl Lewis x antigen

## Orthologs on the map
  phosphatidylinositol phospholipase C, gamma-1 (PLCG1, K01116) [EC 3.1.4.11]: human PLCG1
  urease subunit alpha (ureC, K01428) [EC 3.5.1.5]
  V-type H+-transporting ATPase subunit H (ATPeV1H, K02144): human ATP6V1H; budding yeast VMA13
  V-type H+-transporting ATPase subunit A (ATPeV1A, ATP6A, K02145) [EC 7.1.2.2]: human ATP6V1A; budding yeast VMA1
  V-type H+-transporting ATPase subunit d (ATPeV0D, ATP6D, K02146): human ATP6V0D2, ATP6V0D1; budding yeast VMA6
  V-type H+-transporting ATPase subunit B (ATPeV1B, ATP6B, K02147): human ATP6V1B1, ATP6V1B2; budding yeast VMA2
  V-type H+-transporting ATPase subunit C (ATPeV1C, ATP6C, K02148): human ATP6V1C2, ATP6V1C1; budding yeast VMA5
  V-type H+-transporting ATPase subunit D (ATPeV1D, ATP6M, K02149): human ATP6V1D; budding yeast VMA8
  V-type H+-transporting ATPase subunit E (ATPeV1E, ATP6E, K02150): human ATP6V1E1, ATP6V1E2; budding yeast VMA4
  V-type H+-transporting ATPase subunit F (ATPeV1F, ATP6S14, K02151): human ATP6V1FP2, ATP6V1F; budding yeast VMA7
  V-type H+-transporting ATPase subunit G (ATPeV1G, ATP6G, K02152): human ATP6V1G3, ATP6V1G2, ATP6V1G1; budding yeast VMA10
  V-type H+-transporting ATPase subunit e (ATPeV0E, ATP6H, K02153): human ATP6V0E2, ATP6V0E1; budding yeast VMA9
  V-type H+-transporting ATPase subunit a (ATPeV0A, ATP6N, K02154): human TCIRG1, ATP6V0A2, ATP6V0A4, ATP6V0A1; budding yeast STV1, VPH1
  V-type H+-transporting ATPase 16kDa proteolipid subunit (ATPeV0C, ATP6L, K02155): human ATP6V0C; budding yeast VMA3, VMA11
  caspase 3 (CASP3, K02187) [EC 3.4.22.56]: human CASP3
  nuclear factor NF-kappa-B p105 subunit (NFKB1, K02580): human NFKB1
  acid-activated urea channel (ureI, K03191)
  type IV secretion system protein VirB11 (virB11, lvhB11, K03196) [EC 7.4.2.8]
  V-type H+-transporting ATPase 21kDa proteolipid subunit (ATPeV0B, ATP6F, K03661): human ATP6V0B; budding yeast VMA16
  V-type H+-transporting ATPase S1 subunit (ATPeVS1, ATP6S1, K03662): human ATP6AP1
  C-X-C chemokine receptor type 1 (CXCR1, IL8RA, K04175): human CXCR1
  epidermal growth factor receptor (EGFR, ERBB1, K04361) [EC 2.7.10.1]: human EGFR
  Ras-related C3 botulinum toxin substrate 1 (RAC1, K04392): human RAC1
  cell division control protein 42 (CDC42, K04393): human CDC42; budding yeast CDC42
  p21-activated kinase 1 (PAK1, K04409) [EC 2.7.11.1]: human PAK1; budding yeast STE20
  mitogen-activated protein kinase kinase 4 (MAP2K4, MKK4, K04430) [EC 2.7.12.2]: human MAP2K4
  mitogen-activated protein kinase 8/9/10 (c-Jun N-terminal kinase) (JNK, K04440) [EC 2.7.11.24]: human MAPK8, MAPK9, MAPK10
  p38 MAP kinase (P38, K04441) [EC 2.7.11.24]: human MAPK14, MAPK11, MAPK13, MAPK12; budding yeast HOG1
  transcription factor AP-1 (JUN, K04448): human JUN
  mitogen-activated protein kinase kinase kinase 14 (MAP3K14, NIK, K04466) [EC 2.7.11.25]: human MAP3K14
  inhibitor of nuclear factor kappa-B kinase subunit alpha (IKBKA, IKKA, K04467) [EC 2.7.11.10]: human CHUK
  NF-kappa-B inhibitor alpha (NFKBIA, K04734): human NFKBIA
  transcription factor p65 (RELA, K04735): human RELA
  C-X-C chemokine receptor type 2 (CXCR2, IL8RB, K05050): human CXCR2
  proto-oncogene tyrosine-protein kinase Met (MET, HGFR, K05099) [EC 2.7.10.1]: human MET
  C-X-C motif chemokine 1/2/3 (CXCL1_2_3, GRO, K05505): human CXCL1, CXCL2, CXCL3
  tight junction protein 1 (TJP1, ZO1, K05701): human TJP1
  tyrosine-protein kinase Src (SRC, K05704) [EC 2.7.10.2]: human SRC
  C-terminal Src kinase (CSK, K05728) [EC 2.7.10.4]: human CSK
  G protein-coupled receptor kinase interactor 1 (GIT1, K05737): human GIT1
  tyrosine-protein kinase Lyn (LYN, K05854) [EC 2.7.10.2]: human LYN
  phosphatidylinositol phospholipase C, gamma-2 (PLCG2, K05859) [EC 3.1.4.11]: human PLCG2
  disintegrin and metalloproteinase domain-containing protein 17 (ADAM17, TACE, K06059) [EC 3.4.24.86]: human ADAM17
  junctional adhesion molecule 1 (F11R, JAM1, K06089): human F11R
  disintegrin and metalloproteinase domain-containing protein 10 (ADAM10, CD156c, K06704) [EC 3.4.24.81]: human ADAM10
  junctional adhesion molecule 2 (JAM2, CD322, K06735): human JAM2
  junctional adhesion molecule 3 (JAM3, K06785): human JAM3
  junctional adhesion molecule 4 (JAM4, JCAM, K06786): human IGSF5
  inhibitor of nuclear factor kappa-B kinase subunit beta (IKBKB, IKKB, K07209) [EC 2.7.11.10]: human IKBKB
  inhibitor of nuclear factor kappa-B kinase subunit gamma (IKBKG, IKKG, K07210): human IKBKG
  tyrosine-protein phosphatase non-receptor type 11 (PTPN11, SHP2, K07293) [EC 3.1.3.48]: human PTPN11
  receptor-type tyrosine-protein phosphatase zeta (PTPRZ, K08114) [EC 3.1.3.48]: human PTPRZ1
  U32 family peptidase (prtC, trhP, K08303) [EC 3.4.-.-]: E. coli trhP
  heparin-binding EGF-like growth factor (HBEGF, K08523): human HBEGF
  nucleotide-binding oligomerization domain-containing protein 1 (NOD1, CARD4, K08727): human NOD1
  interleukin 8 (IL8, CXCL8, K10030): human CXCL8
  vacuolating cytotoxin (vacA, K11028)
  cag pathogenicity island protein 1 (cag1, K12086)
  cag pathogenicity island protein 2 (cag2, K12087)
  cag pathogenicity island protein 3 (cag3, K12088)
  cag pathogenicity island protein 4 (cag4, K12089)
  cag pathogenicity island protein 5 (cag5, K12090)
  cag pathogenicity island protein 6 (cag6, K12091)
  cag pathogenicity island protein 7 (cag7, K12092)
  cag pathogenicity island protein 8 (cag8, K12093)
  cag pathogenicity island protein 9 (cag9, K12094)
  cag pathogenicity island protein 10 (cag10, K12095)
  cag pathogenicity island protein 11 (cag11, K12096)
  cag pathogenicity island protein 12 (cag12, K12097)
  cag pathogenicity island protein 13 (cag13, K12098)
  cag pathogenicity island protein 14 (cag14, K12099)
  cag pathogenicity island protein 15 (cag15, K12100)
  cag pathogenicity island protein 16 (cag16, K12101)
  cag pathogenicity island protein 17 (cag17, K12102)
  cag pathogenicity island protein 18 (cag18, K12103)
  cag pathogenicity island protein 19 (cag19, K12104)
  cag pathogenicity island protein 20 (cag20, K12105)
  cag pathogenicity island protein 21 (cag21, K12106)
  cag pathogenicity island protein 22 (cag22, K12107)
  cag pathogenicity island protein 23 (cag23, K12108) [EC 7.4.2.8]
  cag pathogenicity island protein 24 (cag24, K12109)
  cag pathogenicity island protein 25 (cag25, K12110)
  C-C motif chemokine 5 (CCL5, K12499): human CCL5
  urease subunit gamma/beta (ureAB, K14048) [EC 3.5.1.5]
  cytotoxicity-associated immunodominant antigen (cagA, K15842)
  outer membrane protein HopC/AlpA (hopC, alpA, K15843)
  outer membrane protein HopB/AlpB (hopB, alpB, K15844)
  outer membrane protein HopZ (hopZ, K15845)
  neuraminyllactose-binding hemagglutinin (hpaA, K15846)
  outer membrane protein BabA (babA, K15847)
  outer membrane protein SabA (sabA, K15848)

## Compounds
  Ammonia (C00014)
  H+ (C00080)
  Urea (C00086)
  Cl- (C00698)
  NH4+ (C01342)
  Sialyl Lewis x antigen (G00242)
  Lewis b antigen (G00263)

## Modules
  Helicobacter pylori pathogenicity signature, cagA pathogenicity island (M00564)

## Diseases
  Helicobacter pylori infection (H00320)

## Related pathways
  Oxidative phosphorylation (map00190)
  Bacterial secretion system (map03070)
  MAPK signaling pathway (map04010)
  Apoptosis (map04210)
  Tight junction (map04530)

## References
  Naumann M and Crabtree JE. Helicobacter pylori-induced epithelial cell signalling in gastric carcinogenesis. Trends Microbiol 12:29-36 (2004) doi:10.1016/j.tim.2003.11.005
  Rieder G et al. Interaction of Helicobacter pylori with host cells: function of secreted and translocated molecules. Curr Opin Microbiol 8:67-73 (2005) doi:10.1016/j.mib.2004.12.004
  Montecucco C and Rappuoli R. Living dangerously: how Helicobacter pylori survives in the human stomach. Nat Rev Mol Cell Biol 2:457-66 (2001) doi:10.1038/35073084
  Gerhard M et al. Pathogenesis of Helicobacter pylori infection. Helicobacter 7 Suppl 1:17-23 (2002) doi:10.1046/j.1523-5378.7.s1.3.x
  PubMed ids linked to this entry: 11389469, 12197905, 14700549, 15694859
